An enzyme class
Reactions measured:
- H2O + Dansyl-Phe-Ala-Arg <-> L-Arginine + Dansyl-Phe-Ala
- H2O + Dansyl-Pro-Ala-Arg <-> L-Arginine + Dansyl-Pro-Ala
- H2O + Dansyl-Phe-Phe-Arg <-> L-Arginine + Dansyl-Phe-Phe

EC 3.4.17.22, metallocarboxypeptidase D (SABIO-RK enzyme)
Other names: carboxypeptidase D (cattle, human, mouse, rat); gp180 (duck)
Class: Hydrolases > Acting on peptide bonds (peptide hydrolases) > Metallocarboxypeptidases